L-histidine biosynthesis in Mycobacterium tuberculosis (strain CDC 1551 / Oshkosh)

Class: Amino-acid biosynthesis

Sub-pathway: L-histidine from 5-phospho-alpha-D-ribose 1-diphosphate
Step 1 of 9: ATP phosphoribosyltransferase, gene hisG (MT2181), UniProt P9WMN0, EC 2.4.2.17
  1-(5-phospho-beta-D-ribosyl)-ATP + diphosphate = 5-phospho-alpha-D-ribose 1-diphosphate + ATP [RHEA:18473]
  Cofactors: Mg(2+)
  Location: Cytoplasm
Step 2 of 9: Phosphoribosyl-ATP pyrophosphatase, gene hisE (MT2182), UniProt P9WMM8, EC 3.6.1.31
  1-(5-phospho-beta-D-ribosyl)-ATP + H2O = 1-(5-phospho-beta-D-ribosyl)-5'-AMP + diphosphate + H(+) [RHEA:22828]
  Location: Cytoplasm
Step 3 of 9: Phosphoribosyl-AMP cyclohydrolase, gene hisI (MT1641.1), UniProt P9WMM6, EC 3.5.4.19
  1-(5-phospho-beta-D-ribosyl)-5'-AMP + H2O = 1-(5-phospho-beta-D-ribosyl)-5-[(5-phospho-beta-D-ribosylamino)methylideneamino]imidazole-4-carboxamide [RHEA:20049]
  Cofactors: Mg(2+), Zn(2+)
  Location: Cytoplasm
  Function: Catalyzes the hydrolysis of the adenine ring of phosphoribosyl-AMP.
  Evidence for the pathway: by sequence model
Step 4 of 9: Phosphoribosyl isomerase A, gene priA (MT1639), UniProt P9WMM4, EC 5.3.1.16, 5.3.1.24
  1-(5-phospho-beta-D-ribosyl)-5-[(5-phospho-beta-D-ribosylamino)methylideneamino]imidazole-4-carboxamide = 5-[(5-phospho-1-deoxy-D-ribulos-1-ylimino)methylamino]-1-(5-phospho-beta-D-ribosyl)imidazole-4-carboxamide [RHEA:15469]
  N-(5-phospho-beta-D-ribosyl)anthranilate = 1-(2-carboxyphenylamino)-1-deoxy-D-ribulose 5-phosphate [RHEA:21540]
  Location: Cytoplasm
  Function: Involved in both the histidine and tryptophan biosynthetic pathways.
Step 5 of 9: Imidazole glycerol phosphate synthase subunit HisF, gene hisF (MT1641), UniProt P9WMM2, EC 4.3.2.10
  5-[(5-phospho-1-deoxy-D-ribulos-1-ylimino)methylamino]-1-(5-phospho-beta-D-ribosyl)imidazole-4-carboxamide + L-glutamine = D-erythro-1-(imidazol-4-yl)glycerol 3-phosphate + 5-amino-1-(5-phospho-beta-D-ribosyl)imidazole-4-carboxamide + L-glutamate + H(+) [RHEA:24793]
  Location: Cytoplasm
  Function: IGPS catalyzes the conversion of PRFAR and glutamine to IGP, AICAR and glutamate. The HisF subunit catalyzes the cyclization activity that produces IGP and AICAR from PRFAR using the ammonia provided by the HisH subunit (By similarity).
Step 5 of 9: Imidazole glycerol phosphate synthase subunit HisH, gene hisH (MT1638), UniProt P9WMM0, EC 4.3.2.10, 3.5.1.2
  5-[(5-phospho-1-deoxy-D-ribulos-1-ylimino)methylamino]-1-(5-phospho-beta-D-ribosyl)imidazole-4-carboxamide + L-glutamine = D-erythro-1-(imidazol-4-yl)glycerol 3-phosphate + 5-amino-1-(5-phospho-beta-D-ribosyl)imidazole-4-carboxamide + L-glutamate + H(+) [RHEA:24793]
  L-glutamine + H2O = L-glutamate + NH4(+) [RHEA:15889]
  Location: Cytoplasm
  Function: IGPS catalyzes the conversion of PRFAR and glutamine to IGP, AICAR and glutamate. The HisH subunit catalyzes the hydrolysis of glutamine to glutamate and ammonia as part of the synthesis of IGP and AICAR. The resulting ammonia molecule is channeled to the active site of HisF (By similarity).
Step 6 of 9: Imidazoleglycerol-phosphate dehydratase, gene hisB (MT1637), UniProt P9WML8, EC 4.2.1.19
  D-erythro-1-(imidazol-4-yl)glycerol 3-phosphate = 3-(imidazol-4-yl)-2-oxopropyl phosphate + H2O [RHEA:11040]
  Location: Cytoplasm
  Evidence for the pathway: by sequence model
Step 7 of 9: Histidinol-phosphate aminotransferase, gene hisC (MT1636), UniProt P9WML6, EC 2.6.1.9
  L-histidinol phosphate + 2-oxoglutarate = 3-(imidazol-4-yl)-2-oxopropyl phosphate + L-glutamate [RHEA:23744]
  Cofactors: pyridoxal 5'-phosphate
  Evidence for the pathway: by sequence model
Step 9 of 9: Histidinol dehydrogenase, gene hisD (MT1635), UniProt P9WNW8, EC 1.1.1.23
  L-histidinol + 2 NAD(+) + H2O = L-histidine + 2 NADH + 3 H(+) [RHEA:20641]
  Cofactors: Zn(2+)
  Function: Catalyzes the sequential NAD-dependent oxidations of L-histidinol to L-histidinaldehyde and then to L-histidine.
